Procyclidine
KEGG drug group DG00854

Class:
* Neuropsychiatric agent
* DG01491  Muscarinic cholinergic receptor antagonist
* DG01745  Anticholinergic antiparkinson agent

Members:
* D08425  Procyclidine (INN)
* D00782  Procyclidine hydrochloride (USP)

Comment:
* ATC code: N04AA04
